Endocrine Disruptors
Sus scrofa, Comparative Toxicogenomics Database, MeSH D052244

Endocrine Disruptors affects the expression of mRNA:
- HOXA10 (PMID 24056088)

Endocrine Disruptors affects the methylation of promoter:
- HOXA10 (PMID 24056088)
